Reaction: ATP + Glycine + Holo-[acyl-carrier protein] <-> Diphosphate + AMP + Glycyl-[acyl-carrier protein] (SABIO-RK)

Bradyrhizobium diazoefficiens: Amino acid--[acyl-carrier-protein] ligase (EC 6.2.1.n2), bll6282 (Q89GR3). Source: Homologs of aminoacyl-tRNA synthetases acylate carrier proteins and provide a link between ribosomal and nonribosomal peptide synthesis (PMID 20663952).
  Glycine + ATP + Holo-[acyl-carrier protein] => AMP + Diphosphate + Glycyl-[acyl-carrier protein]; recombinant; pH 7.5, 30 °C; concentration(ATP) 0.004 M, concentration(Glycine) 0.0002 M, kcat 0.093 ± 0.006 s^-1, Km(Holo-[acyl-carrier protein]) 3.9e-06 ± 3e-07 M, kcat/Km(Holo-[acyl-carrier protein]) 2.391e+04 ± 40 M^-1 s^-1
  ATP + Holo-[acyl-carrier protein] + Glycine => AMP + Glycyl-[acyl-carrier protein] + Diphosphate; recombinant; pH 7.5, 30 °C; concentration(ATP) 0.004 M, kcat 0.1 s^-1
Bradyrhizobium diazoefficiens: Amino acid--[acyl-carrier-protein] ligase (EC 6.2.1.n2), bll0957 (Q89VT8). Source: Homologs of aminoacyl-tRNA synthetases acylate carrier proteins and provide a link between ribosomal and nonribosomal peptide synthesis (PMID 20663952).
  ATP + Holo-[acyl-carrier protein] + Glycine => AMP + Glycyl-[acyl-carrier protein] + Diphosphate; recombinant; pH 7.5, 30 °C; kcat 0.11 ± 0.02 s^-1, concentration(Glycine) 0.0002 M, Km(Holo-[acyl-carrier protein]) 1.19e-06 ± 4e-08 M, kcat/Km(Holo-[acyl-carrier protein]) 9.1e+04 ± 7000 M^-1 s^-1, concentration(ATP) 0.004 M
  ATP + Glycine + Holo-[acyl-carrier protein] => Glycyl-[acyl-carrier protein] + Diphosphate + AMP
  ATP + Holo-[acyl-carrier protein] + Glycine => Glycyl-[acyl-carrier protein] + AMP + Diphosphate
  Holo-[acyl-carrier protein] + Glycine + ATP => Diphosphate + AMP + Glycyl-[acyl-carrier protein]; recombinant; pH 7.5, 30 °C; concentration(ATP) 0.004 M, kcat 0.35 s^-1